Pathway figure: The starch biosynthesis pathway
Paper: Evolutionary, structural and expression analysis of core genes involved in starch synthesis. Jianzhou Qu, et al. Sci Rep. 2018;8:12736. PMC6109180, F1

Caption: The starch biosynthesis pathway. AGPase synthesizes ADP-glucose from Glc1P and ATP and as a heterotetramer (L2S2) consisting of two large and two small subunits; AGPSS plays a catalytic function, while AGPLS is mainly responsible for modulating the allosteric regulatory properties of AGPase,. Amylose is mainly produced via the activity of GBSS. Amylopectin synthesis depends on coordinated interactions among at least 17 different genes encoding isoforms of SS, SBE, ISA, PUL and PHO1. Of these, SSI plays an important role in elongating short chains from a degree of polymerization (DP) of 6–7 chains at the branch point to DP 8–12 in the A or B1-chains of amylopectin,. SSII plays a distinct role in catalysing the formation of intermediate chains (usually DP 13–25) of amylopectin. SSIII mainly catalyses the synthesis of amylopectin B2 to B4 chains, and some of its functions overlap with those of SSII in amylopectin biosynthesis,. SSIV plays an essential role in the priming of starch granule formation, the morphology of starch granules and the degree of starch accumulation; moreover, its functions can be partially supported by SSIII depending on the plant species,. SBEI preferentially produces longer chains (B1 to B3), while SBEIIa and SBEIIb preferentially promote the production of short amylopectin chains (DP 6–12) and further impact the structure and phenotype of amylopectin during starch biosynthesis,. The ISAI homomultimer and/or ISAI/ISAII heteromultimer have a higher affinity for relatively long external branches and a greater impact on amylopectin structure, while ISAII may be indirectly involved in de-branching because it recognizes special branch points and facilitates the ability of ISAI to remove nearby branches,,. Additionally, ISAIII partially compensates for the function of the ISAI/ISAII heteromultimer and plays a major role in starch breakdown by de-branching short external chains of glucans as well as influencing the activity of α-amylase and β-amylase,. PUL has partially overlapping functions with ISA and is involved in cleaving short branched chains during starch biosynthesis,. Here, different colours represent different enzymes involved in starch synthesis. The dotted line represents the shift in the direction of the chain. The question mark indicates that the specific function of the enzyme in starch synthesis is unknown.
